Cobalt in an organism that the file does not name
Subsystem of OptFlux repository model iBif452, a genome-scale metabolic model of an organism that the file does not name. It holds 2 reactions and 9 genes.

1. Cobalt (Co+2) ABC transporter (periplasm)
   ATP_C10H16N5O13P3 [cytosol] + H2O_H2O [cytosol] + Co2+_Co [extraorganism] -> ADP_C10H15N5O10P2 [cytosol] + H+ [cytosol] + Phosphate_H3O4P [cytosol] + Co2+_Co [cytosol]
   Genes: BIFADO_00922 and BIFADO_00923 and BIFADO_01271 and BIFADO_01272 and BIFADO_01974 and BIFADO_01975 and BIFADO_01983 and BIFADO_01989

2. cobalt transport in via permease (no H+)
   Co2+_Co [extraorganism] -> Co2+_Co [cytosol]
   Genes: BIFADO_00079